RHEA:85295: an N(4)-{alpha-Neu5Ac-(2->6)-beta-D-Gal-(1->4)-beta-D-GlcNAc-(1->2)-alpha-D-Man-(1->3)-[beta-D-Gal-(1->4)-beta-D-GlcNAc-(1->2)-alpha-D-Man-(1->6)]-beta-D-Man-(1->4)-beta-D-GlcNAc-(1->4)-[alpha-L-Fuc-(1->6)]-beta-D-GlcNAc}-L-asparaginyl-[protein] + CMP-N-acetyl-beta-neuraminate = an N(4)-{alpha-Neu5Ac-(2->6)-beta-D-Gal-(1->4)-beta-D-GlcNAc-(1->2)-alpha-D-Man-(1->3)-[alpha-Neu5Ac-(2->3)-beta-D-Gal-(1->4)-beta-D-GlcNAc-(1->2)-alpha-D-Man-(1->6)]-beta-D-Man-(1->4)-beta-D-GlcNAc-(1->4)-[alpha-L-Fuc-(1->6)]-beta-D-GlcNAc}-L-asparaginyl-[protein] + CMP + H(+)

Left side:
- an N(4)-{alpha-Neu5Ac-(2->6)-beta-D-Gal-(1->4)-beta-D-GlcNAc-(1->2)-alpha-D-Man-(1->3)-[beta-D-Gal-(1->4)-beta-D-GlcNAc-(1->2)-alpha-D-Man-(1->6)]-beta-D-Man-(1->4)-beta-D-GlcNAc-(1->4)-[alpha-L-Fuc-(1->6)]-beta-D-GlcNAc}-L-asparaginyl-[protein]: GENERIC:20251; reactive part an N(4)-{alpha-Neu5Ac-(2->6)-beta-D-Gal-(1->4)-beta-D-GlcNAc-(1->2)-alpha-D-Man-(1->3)-[beta-D-Gal-(1->4)-beta-D-GlcNAc-(1->2)-alpha-D-Man-(1->6)]-beta-D-Man-(1->4)-beta-D-GlcNAc-(1->4)-[alpha-L-Fuc-(1->6)]-beta-D-GlcNAc}-L-Asn residue (CHEBI:233513)
- CMP-N-acetyl-beta-neuraminate [CMP-N-acetyl-β-neuraminate(2−)]: CHEBI:57812; formula C20H29N4O16P, charge -2; SMILES CC(=O)N[C@H]1[C@H]([C@H](O)[C@H](O)CO)O[C@](OP(=O)([O-])OC[C@H]2O[C@@H](n3ccc(N)nc3=O)[C@H](O)[C@@H]2O)(C(=O)[O-])C[C@@H]1O
Right side:
- an N(4)-{alpha-Neu5Ac-(2->6)-beta-D-Gal-(1->4)-beta-D-GlcNAc-(1->2)-alpha-D-Man-(1->3)-[alpha-Neu5Ac-(2->3)-beta-D-Gal-(1->4)-beta-D-GlcNAc-(1->2)-alpha-D-Man-(1->6)]-beta-D-Man-(1->4)-beta-D-GlcNAc-(1->4)-[alpha-L-Fuc-(1->6)]-beta-D-GlcNAc}-L-asparaginyl-[protein]: GENERIC:20557; reactive part an N(4)-{alpha-Neu5Ac-(2->6)-beta-D-Gal-(1->4)-beta-D-GlcNAc-(1->2)-alpha-D-Man-(1->3)-[alpha-Neu5Ac-(2->3)-beta-D-Gal-(1->4)-beta-D-GlcNAc-(1->2)-alpha-D-Man-(1->6)]-beta-D-Man-(1->4)-beta-D-GlcNAc-(1->4)-[alpha-L-Fuc-(1->6)]-beta-D-GlcNAc}-L-Asn residue (CHEBI:234313)
- CMP [cytidine 5'-monophosphate(2−)]: CHEBI:60377; formula C9H12N3O8P, charge -2; SMILES Nc1ccn([C@@H]2O[C@H](COP(=O)([O-])[O-])[C@@H](O)[C@H]2O)c(=O)n1
- H(+) [hydron]: CHEBI:15378; formula H, charge 1; SMILES [H+]
Reaction SMILES (left to right): *N[C@@H](CC(=O)N[C@@H]1O[C@H](CO[C@]2([H])O[C@@H](C)[C@@H](O)[C@@H](O)[C@@H]2O)[C@@H](O[C@@H]2O[C@H](CO)[C@@H](O[C@@H]3O[C@H](CO[C@H]4O[C@H](CO)[C@@H](O)[C@H](O)[C@@H]4O[C@@H]4O[C@H](CO)[C@@H](O[C@@H]5O[C@H](CO)[C@H](O)[C@H](O)[C@H]5O)[C@H](O)[C@H]4NC(C)=O)[C@@H](O)[C@H](O[C@H]4O[C@H](CO)[C@@H](O)[C@H](O)[C@@H]4O[C@@H]4O[C@H](CO)[C@@H](O[C@@H]5O[C@H](CO[C@]6(C(=O)[O-])C[C@H](O)[C@@H](NC(C)=O)[C@]([H])([C@H](O)[C@H](O)CO)O6)[C@H](O)[C@H](O)[C@H]5O)[C@H](O)[C@H]4NC(C)=O)[C@@H]3O)[C@H](O)[C@H]2NC(C)=O)[C@H](O)[C@H]1NC(C)=O)C(*)=O.[H][C@@]1([C@H](O)[C@H](O)CO)O[C@](OP(=O)([O-])OC[C@H]2O[C@@H](N3C=CC(N)=NC3=O)[C@H](O)[C@@H]2O)(C(=O)[O-])C[C@H](O)[C@H]1NC(C)=O>>*N[C@@H](CC(=O)N[C@@H]1O[C@H](CO[C@]2([H])O[C@@H](C)[C@@H](O)[C@@H](O)[C@@H]2O)[C@@H](O[C@@H]2O[C@H](CO)[C@@H](O[C@@H]3O[C@H](CO[C@H]4O[C@H](CO)[C@@H](O)[C@H](O)[C@@H]4O[C@@H]4O[C@H](CO)[C@@H](O[C@@H]5O[C@H](CO)[C@H](O)[C@H](O[C@]6(C(=O)[O-])C[C@H](O)[C@@H](NC(C)=O)[C@]([H])([C@H](O)[C@H](O)CO)O6)[C@H]5O)[C@H](O)[C@H]4NC(C)=O)[C@@H](O)[C@H](O[C@H]4O[C@H](CO)[C@@H](O)[C@H](O)[C@@H]4O[C@@H]4O[C@H](CO)[C@@H](O[C@@H]5O[C@H](CO[C@]6(C(=O)[O-])C[C@H](O)[C@@H](NC(C)=O)[C@]([H])([C@H](O)[C@H](O)CO)O6)[C@H](O)[C@H](O)[C@H]5O)[C@H](O)[C@H]4NC(C)=O)[C@@H]3O)[C@H](O)[C@H]2NC(C)=O)[C@H](O)[C@H]1NC(C)=O)C(*)=O.NC1=NC(=O)N([C@@H]2O[C@H](COP(=O)([O-])[O-])[C@@H](O)[C@H]2O)C=C1.[H+]
Status: approved, chemically balanced.

Enzymes curated in Swiss-Prot (1 proteins, 1 organisms):
- Homo sapiens (Human): ST3GAL4, CMP-N-acetylneuraminate-beta-galactosamide-alpha-2,3-sialyltransferase 4 (Q11206; physiological direction left-to-right; experimental; PMID:37632720)

Literature: PMID:37632720
